Text mining of the figure suggests these Homo sapiens genes: TLR2, MAL, MYD88, TLR3, MAVS, EZH2, TNF, IL1B, IL10

Caption: Overview of the anti-hepatitis B virus hepatic innate immunity in hepatocytes. The viral components of hepatitis B virus (HBV) can be recognized by diverse pattern recognition receptors in hepatocytes, for example: HBV core protein in nucleocapsid can be recognized by Toll-like receptor (TLR)-2 Located on cell membranes (a); the epsilon stem-loop structure in HBV pregenomic RNA can be recognized either by RIG-I-like receptors (RLRs); RIG-I and MDA5 in cytosol or by TLR3 Located on endosome membrane (b); the HBV double-strand DNAs can be recognized by DNA sensors like cGAS or IFI16 (c). The recognition triggers the downstream antiviral innate response. HBV have evolved efficient strategies to counteract the innate response, including: (1) Downregulation of TLRs, damping the recognition of HBV infection; (2) Induce the production of IL-10 that can impair natural killer and T cell function; (3) Epigenetic downregulation of interferons (IFNs) and IFN-stimulating genes expression by recruiting the histone-methyltransferase EZH2 onto targeted gene promoters; (4) HBe binds to TRAM and Mal to disrupt the TLR2 signaling pathway; (5) The interaction of viral antigens (HBx, HBs and HBe) with mitochondrial antiviral signaling protein disrupts RLRs signaling pathway; (6) HBV P protein binds to DEAD-box RNA helicase 3 and block its interaction with TANK-binding kinase 1/IκB kinase epsilon, subsequently inhibiting IFN-β production; (7) Inactive STING with viral antigens (e.g. HBV P protein) to disrupt DNA sensors pathway; and (8) HBx relieves the histone methyltransferase SET domain bifurcated histone lysine methyltransferase 1-associated transcriptional silencing of covalently closed circular DNA, thereby promoting viral replication
Paper: Hepatocyte-intrinsic innate immunity in hepatitis B virus infection: A focused review. Ping Chen, et al. World J Hepatol. 2025 Jun 27;17(6). PMC12210160, F1
Pathway figure: Anti-hepatitis B virus hepatic innate immunity in hepatocytes
